TARS1 (Homo sapiens): relations recorded in Comparative Toxicogenomics Database
Gene-to-gene relations here were derived automatically, often by joining two papers through a shared chemical. They need not mean that one gene acts on the other.

TARS1 has its expression controlled by FGF2 [PMID 37664457]; NOG [PMID 27188386]; PIK3CA [PMID 20453058].
TARS1 has its state changed by OGA.
TARS1 is affected by 1-chloro-2,4-dinitrobenzene; 1-nitropyrene [PMID 19041380]; 17beta-estradiol [PMID 16514628, 31614463]; 17beta-hydroxy-17-methylestra-4,9,11-trien-3-one [PMID 17220478]; 2-amino-14,16-dimethyloctadecan-3-ol [PMID 32044396]; 4-(N-nitrosomethylamino)-1-(3-pyridyl)butan-1-one [PMID 19038236]; Cuprizon [PMID 34122009]; Delta(9)-tetrahydrocannabinol [PMID 29691375]; L-ascorbic acid [PMID 19197388]; Resveratrol [PMID 23557933]; acrolein [PMID 32699268, 32845096]; acrylamide [PMID 32763439]; afimoxifene [PMID 16514628]; all-trans-retinoic acid [PMID 33167477]; alpha-pinene [PMID 32699268]; aristolochic acid A [PMID 33212167]; bisphenol A [PMID 20678512, 21786754, 25181051, 29275510, 30816183, 30903817 and 5 more]; bisphenol F [PMID 34186270]; borrelidin [PMID 6746646, 23425968, 25489076]; cadmium dichloride [PMID 25596134, 33453195]; caffeine [PMID 35688186]; cannabidiol [PMID 34122009]; chloroacetaldehyde [PMID 25596134]; chloropicrin [PMID 26352163]; cidofovir anhydrous [PMID 25596134].
TARS1 is affected by cisplatin [PMID 24280081, 25596134]; clodronic acid [PMID 25596134]; copper(II) sulfate [PMID 19549813]; cyclosporin A [PMID 20106945, 21632981, 25562108]; decabromodiphenyl ether [PMID 31675489]; dicrotophos [PMID 28302478]; dioxygen [PMID 25596134]; dorsomorphin [PMID 27188386]; doxorubicin [PMID 29803840]; entinostat [PMID 26272509, 27188386]; enzyme inhibitor [PMID 23301498]; fulvestrant [PMID 16514628]; hydrogen peroxide [PMID 20044591]; ifosfamide [PMID 25596134]; leflunomide [PMID 28988120]; lithium chloride [PMID 15711924]; methylmercury chloride [PMID 28001369]; ochratoxin A [PMID 30559759]; ozone [PMID 32699268, 32845096]; panobinostat [PMID 26272509, 27188386]; perfluorononanoic acid [PMID 32588087]; perfluorooctane-1-sulfonic acid [PMID 36864359]; perfluorooctanoic acid [PMID 26879310, 37422089]; phenobarbital [PMID 19159669]; potassium dichromate [PMID 11678601].
TARS1 is affected by raloxifene hydrochloride [PMID 16514628]; ribonucleotide; sodium arsenite [PMID 20050688]; sunitinib [PMID 31533062]; thapsigargin [PMID 22378314]; trichostatin A [PMID 24935251, 26272509, 27188386]; tunicamycin [PMID 22378314]; valproic acid [PMID 23179753, 25979313, 26272509, 27188386, 29154799]; volatile organic compound [PMID 32699268].
TARS1 is in a complex with NDRG1.